Level of organisation: Cellular
Cell type: embryonic cell
Component: process Translocation, Genetic (D014178), action occurrence
Upstream events: Increase, DNA double-strand breaks
Downstream events: Infant leukaemia
Taxa (evidence): mammals (high)
Sex: Mixed (high)

Name: MLL chromosomal translocation
Key event 1253, AOP-Wiki

Part of:
- Inhibitor binding to topoisomerase II leading to infant leukaemia (AOP 202, as key event)

How it works:
Chromosomal rearrangements of the mixed-lineage leukaemia (MLL) gene, located on the q23 band of chromosome 11 (11q23), are the genetic hallmark of most infant leukaemias (Meyer et al 2013; Sanjuan-Pla et al 2015). MLL is located within the fragile site FRA11G; chromosomal fragile sites are regions of the genome susceptible to breakage under conditions of replication stress; interference with TopoII may promote fragile site instability. MLL encodes a protein homologous to the Drosophila trithorax gene, which has relevant functions in embryogenesis and hematopoiesis (Ernest et al 2004, Hess et al 1997).
MLL, a human homologue of the epigenetic transcriptional regulator Trithorax of Drosophila, is an upstream transcriptional effector of HOX genes. The importance of normal MLL protein for normal axial-skeletal developmental process and HOX gene regulation has been demonstrated in the embryos of heterozygous and homozygous MLL knockout and MLL truncation mutant mice. Furthermore, expression of MLL protein is not necessary for turning on transcription of certain HOX genes, but for the maintenance of their transcription. Experiments in vitro using hematopoietic progenitors from embryos of homozygous MLL knockout mice or mice with MLL mutant showed that MLL was also critical for hematopoietic development. Recent findings suggested that MLL is required during embryogenesis for the specification or expansion of hematopoietic stem cells. As HOX genes also play a key role in the regulation of hematopoietic development, the hematopoietic dysfunction of MLL null cells is likely to be attributed to deregulated patterns of HOX gene expression in hematopoietic stem cells or progenitors. This link between MLL, HOX gene regulation, and hematopoiesis is of particular importance (Li et al. 2005).
There are many translocation and fusion partners for MLL; DNA breakage within MLL can lead to rearrangement with over 120 partner genes (Meyer et al 2013).
MLL protein (complexed with a large number of other protein factors) serves as a transcriptional activator or repressor via the binding to promoter regions of active genes, marking these regions by covalent histone modifications (Sanjuan-Pla et al 2015). Translocation and creation of fusion genes and products destroys the intrinsic control mechanisms of the MLL protein. The resulting ‘ectopic’ functions involve promoter hyper-activation and re-acquiring stem cell features (Sanjuan-Pla et al 2015). A schematic presentation of the drastic changes of the MLL product is depicted in the figure below.
Proposed model for the oncogenic conversion of MLL fusion: A. Physiological situation and B: . A chromosomal translocation, which leads to the intrinsic regulatory mechanism of MLL being destroyed. (Sanjuan-Pla et al. 2015).

How it is measured or detected:
MLL rearrangements can be identified following different methods. It is worthnoting that different methods will give a different information detail.
- Split-signal FISH: The split-signal FISH approach uses two differentially labeled probes, located in one gene at opposite sites of the breakpoint region. Probe sets were developed for the genes TCF3 (E2A) at 19p13, MLL at 11q23, ETV6 at 12p13, BCR at 22q11, SIL-TAL1 at 1q32 and TLX3 (HOX11L2) at 5q35. In normal karyotypes, two colocalized green/red signals are visible, but a translocation results in a split of one of the colocalized signals. Split-signal FISH has three main advantages over the classical fusion-signal FISH approach, which uses two labeled probes located in two genes. First, the detection of a chromosome aberration is independent of the involved partner gene. Second, split-signal FISH allows the identification of the partner gene or chromosome region if metaphase spreads are present, and finally it reduces false-positivity (Van der Burg et al, 2004).
- RT-PCR in combination with long-distance inverse PCR (LDI-PCR) performed on isolated genomic DNA. This method allows the identification of any kind of MLL rearrangement if located within the breakpoint cluster region. The method uses LDI-PCR to identify MLL translocations independent of the involved partner gene or other MLL aberrations that occurred within the MLL breakpoint cluster region. This method allows high-throughput analyses because genomic MLL fusion sequences can be obtained with a minimum of only four PCR reactions. Moreover, this method requires only small quantities of genomic patient DNA (1 μg) and provides relevant genetic information that can be used directly for quantitative minimal residual disease (MRD) analyses (Meyer et al. 2005).
Assays measuring chromosomal aberrations, micronuclei or DNA and chromosome damage (Comet assay) may indirectly identify the KE through its consequences in experimental systems in vitro and in vivo. FISH staining is however necessary for identification of MLL translocations.

Taxonomic applicability:
Although the KE deals with the general process of DNA integrity, the available evidence do not allow for evaluating whether any significant difference occurs among cell types or species. It has been shown that the mouse has an analogous fusion gene mll-af4. A recent study has shown that in utero exposure to etoposide induces mll translocations in Atm-knockout mice, which are defective in the DNA damage response, albeit not in wild-type mice; moreover, fetal liver hematopoietic stem cells were more susceptible to etoposide than maternal bone marrow mononuclear cells, pointing out the life stage-related susceptibility in regards to TopoII “poison” also in the mouse (Nanya et al., 2015).
MLL-AF4 fusion gene is present and expressed in bone marrow mesenchymal stem cells in infant patients with t(4;11) B cell-ALL (Menendez et al. 2009). However, other paediatric B cell-ALL-specific translocations/gene fusions were never found in this cell population. This suggests that the origin of the fusion gene in infant B cell-ALL is likely prehaematopoietic. Consequently, the target cell for transformation may be an early prehaematopoietic mesodermal precursor, a haematopoietic stem cell or a haematopoietic progenitor cell residing mainly in the liver (Greaves et al. 2015; sanjuan-Pla et al. 2015).

References:
Ernest P, Fisher JK, Avery W, Sade S, Foy D, Korsmeyer SJ. Definitive hematopoiesis requires the mixed-lineage leukemia gene. Dev Cell 2004; 6: 437-443.
Ford AM, Ridge SA, Cabrera ME, Mahmoud H, Steel CM, Chan LC, et al. In utero rearrangements in the trithorax-related oncogene in infant leukaemias. Nature. 1993; 363(6427):358–60. doi: 10.1038/363358a0
Gale KB, Ford AM, Repp R, Borkhardt A, Keller C, Eden OB, et al. Backtracking leukemia to birth: identification of clonotypic gene fusion sequences in neonatal blood spots. Proc Natl Acad Sci USA. 1997; 94(25):13950–4.
Greaves M. When one mutation is all it takes. Cancer Cell. 2015; 27(4): 433-434.
Hess JL, Yu BD, Li B, Hanson RD, Korsmeyer SJ, Defect in yolk sac hematopoiesis in mll-null embryos. Blood 1997; 90: 1799-1806.
Jansen MW, Corral L, van der Velden VH, Panzer-Grumayer R, Schrappe M, Schrauder A et al. Immunobiological diversity in infant acute lymphoblastic leukemiais related to the occurence and type of MLL rearrangment. Leukemia 2007; 21(4): 633-641.
Z-Y Li, D-P Liu and C-C Liang. 2005. New insight into the molecular mechanisms of MLL-associated leukemia. Leukemia (2005) 19, 183–190. doi:10.1038/sj.leu.2403602 Published online 16 December 2004.
Menendez P, Catalina P, Rodriguez R, Melen GJ, Bueno C, Arriero M, Garcia-Sanchez F, Lassaletta A, Garcia-Sanz R, Garcia-Castro J. Bone marrow mesenchymal stem cells from infants with MLL-AF4+ acute leukemia harbor and express the MLL-AF4 fusion gene. J Exp Med. 2009 Dec 21;206(13):3131-41. doi: 10.1084/jem.20091050.
Meyer C, Hofmann J, Burmeister T, et al. The MLL recombinome of acute leukemias in 2013. Leukemia 2013;27(11):2165-2176.
Meyer Claus, Bjoern Schneider, Martin Reichel, Sieglinde Angermueller, Sabine Strehl, Susanne Schnittger,Claudia Schoch, Mieke W. J. C. Jansen, Jacques J. van Dongen, Rob Pieters, Oskar A. Haas, Theo Dingermann,Thomas Klingebiel,and Rolf Marschalek. 2005. Diagnostic tool for the identification of MLL rearrangements including unknown partner genes. Proc Natl Acad Sci U S A. 2005 Jan 11; 102(2): 449–454.Published online 2004 Dec 30. doi: 10.1073/pnas.0406994102 PMCID: PMC544299 Medical Sciences
Nanya M, Sato M, Tanimoto K, Tozuka M, Mizutani S, Takagi M (2015) Dysregulation of the DNA Damage Response and KMT2A Rearrangement in Fetal Liver Hematopoietic Cells.PLoS ONE 10(12): e0144540. doi:10.1371/journal. pone.0144540
Sam TN, Kersey JH, Linabery AM, Johnson KJ, Heerema NA, Hilden JM, et al. MLL gene rearrangements in infant leukaemia vary with age at diagnosis and selected demographic factors: a Children’s Oncology Group (COG) study. Pediatr Blood cancer. 2012; 58 (6): 836-839.
Sanjuan-Pla A, Bueno C, Prieto C, Acha P, Stam RW, Marschalek R, Menendez P. Revisiting the biology of infant t(4;11)/MLL-AF4+ B-cell acute lymphoblastic leukemia. Blood. 2015; 126(25): 2676-2685 DOI 10.1182/blood-2015-09-667378.
M van der Burg, T S Poulsen, S P Hunger, H B Beverloo, E M E Smit, K Vang-Nielsen, A W Langerak and J J M van Dongen. 2004. Split-signal FISH for detection of chromosome aberrations in acute lymphoblastic leukemia. Leukemia (2004) 18, 895–908. doi:10.1038/sj.leu.2403340 Published online 25 March 2004.